# WWP2
Organism: Homo sapiens

Complexes listed under this subunit:
- WWP2 x4 [PDB; PDB:8ei5, PDB:5tj7, PDB:8ei7, PDB:8ei6]